Organism: Homo sapiens

Regulation collected from pathway and interaction resources:
- CDK2 (Cyclin-dependent kinase 2) acts on [this gene product] [HPRD, HPRD-phos, PhosphoPoint, PhosphoSite, SIGNOR, iPTMnet, phosphoELM; PMID 11395479, 18669648, 20068231]
- CASK (Peripheral plasma membrane protein CASK) acts on [this gene product] [HPRD, Lit-BM-17, PhosphoPoint, SPIKE; PMID 15066269, 16713569]
- CCNA2+CDK2 complex activates [this gene product] [SIGNOR; PMID 11395479]
- AR (Androgen receptor) regulates transcription of [this gene product] [HTRIdb; PMID 20610535]
- MYC (Myc proto-oncogene protein) regulates transcription of [this gene product] [HTRIdb; PMID 18414489]
- hsa-miR-15a-5p targets the mRNA of [this gene product] [miRTarBase; PMID 19478946]
- Small molecules without a cited paper, each acts on [this gene product]: 444795 [CancerDrugsDB]
- Phosphorylation at Ser20 by CDK2 [HPRD, KEA, PhosphoSite, SIGNOR, phosphoELM; PMID 11395479, 18669648, 20068231]; CCNA2 [HPRD, KEA, PhosphoSite, SIGNOR, phosphoELM; PMID 11395479, 18669648, 20068231]
- Phosphorylation at Thr340 by CDK2 [HPRD, KEA, PhosphoSite, SIGNOR; PMID 11395479]; CCNA2 [HPRD, KEA, PhosphoSite, SIGNOR; PMID 11395479]
- Binding partners, no direction known: ABT1 [HINT, HuRI, IntAct; PMID 33961781, 32296183]; APTX [HPRD, SPIKE; PMID 16713569]; COIL [HPRD, SPIKE; PMID 16713569]; CSNK2A1 [HINT, HuRI, IntAct; PMID 32707033, 33961781, 32296183]; GFI1B [HPRD, SPIKE; PMID 16713569]; NOP53 [HINT, HuRI, IntAct; PMID 33961781, 32296183]; TSPYL1 [HINT, HuRI; PMID 33961781]; ZNF687 [HINT, HuRI, IntAct; PMID 26496610, 32296183]

Intercellular roles and location: intracellular

Target: TSPYL2
Identifier: Q9H2G4
Protein name: Testis-specific Y-encoded-like protein 2